Regulon: yybP-ykoY regulon
Species: Yersinia pestis KIM
Database: RegPrecise 3
Regulator family: RF00080
Regulog: yybP-ykoY - Enterobacteriales
Regulator type: RNA regulatory element
Size: 1 genes in 1 operons
Method: comparative genomics reconstruction; positions are relative to the first gene's start codon

Regulated operons:
Operon COG1971
  Element: GCGCCGTTCATGGGG... at -209 (score 51.8)
  COG1971 (y2555): Putative membrane protein, COG1971
